Pathway figure: Morphophysiological and Proteomic Responses on Plants of Irradiation with Electromagnetic Waves
Paper: Morphophysiological and Proteomic Responses on Plants of Irradiation with Electromagnetic Waves. Zhuoheng Zhong, et al. Int J Mol Sci. 2021 Nov;22(22):12239. PMC8618018, F2
Automatic matches of the figure's words to Homo sapiens gene names (unchecked): COP1, DDB1, PC, FDXR, MT-ATP6

Caption: Signaling model in response to ultraviolet irradiation and altered proteins related to photosynthesis in plants. The altered proteins related to photosynthesis were mapped onto a pathway map from the MapMan software and marked with red color. Blue boxes indicate metabolites involved in photosynthesis. Curves in the left square indicate responsive transcripts. Abbreviations are as follows: LHC II, light harvesting complex II; PS II, photosystem II polypeptide; Cyt b6/f, cytochrome b6/f; PS I, photosystem I reaction center subunit; FdxR, ferredoxin NADP+ oxidoreductase; TK, transketolase; FBPA, fructose bisphosphate aldolase; GD, glyceraldehyde-3-P dehydrogenase; RuBisCO, ribulose-1,5-bisphosphate carboxylase/oxygenase; LSU, large subunit; ACT, activase; UVR8, UV RESISTANCE LOCUS 8; COP1, CONSTITUTIVELY PHOTOMORPHOGENIC 1; RUP, REPRESSOR OF UV-B PHOTOMORPHOGENESIS; DDB1, Damaged DNA binding protein 1; CUL4, Cullin 4; HY5, ELONGATED HYPOCOTYL 5.
